Ortholog: 23S rRNA (guanine1835-N2)-methyltransferase
KEGG ortholog K11391
Symbol: rlmG
EC: 2.1.1.174

Reactions catalysed
  S-Adenosyl-L-methionine + rRNA <=> S-Adenosyl-L-homocysteine + rRNA containing N2-methylguanine (R07234)

Functional classification
  KEGG Orthology (KO) > Brite Hierarchies > Protein families: genetic information processing > Ribosome biogenesis
  Enzymes > 2. Transferases > 2.1  Transferring one-carbon groups > 2.1.1  Methyltransferases > 2.1.1.174  23S rRNA (guanine1835-N2)-methyltransferase
  Ribosome biogenesis > Prokaryotic type > rRNA modification factors > 23S rRNA modification factors

Genes in model organisms
  Escherichia coli K-12 MG1655: rlmG
  Pseudomonas aeruginosa PAO1: PA4617

Cross-references
  COG: COG2813
  GO: 0052916

References
  Sergiev PV et al. Identification of Escherichia coli m2G methyltransferases: II. The ygjO gene encodes a methyltransferase specific for G1835 of the 23 S rRNA. J Mol Biol 364:26-31 (2006) PMID:17010380
